Azure B
Cricetulus griseus, Comparative Toxicogenomics Database, MeSH C025819

Azure B results in decreased expression of protein:
- BACE1 (PMID 30500345)
